TMED2
Organism: Homo sapiens
Identifier: Q15363
Protein name: Transmembrane emp24 domain-containing protein 2

Regulation collected from pathway and interaction resources:
Binding partners, no direction known: F2RL1 [HINT, IntAct; PMID 17693410, 21219331]; GORASP1 [HPRD, Lit-BM-17; PMID 11739402]; GORASP2 [HINT, HPRD, Lit-BM-17; PMID 11739402, 33961781, 35271311]; TMED10 [HINT, HPRD, IntAct, SPIKE; PMID 10214941, 10359607, 11703931, 12237308, 16641999, 18287528, 20427317, 33961781, 35271311, 17145710]

Intercellular roles and location: intracellular, receptor, transmembrane, transmembrane predicted